Spermidine biosynthesis in Xanthomonas oryzae pv. oryzae (strain MAFF 311018)

Class: Amine and polyamine biosynthesis

Sub-pathway: spermidine from putrescine
Step 1 of 1: Polyamine aminopropyltransferase, gene speE (XOO0194), UniProt Q2P928, EC 2.5.1.16
  S-adenosyl 3-(methylsulfanyl)propylamine + putrescine = S-methyl-5'-thioadenosine + spermidine + H(+) [RHEA:12721]
  Location: Cytoplasm
  Evidence for the pathway: by sequence model
